L-leucine biosynthesis in Brucella melitensis biotype 2 (strain ATCC 23457)

Class: Amino-acid biosynthesis

Sub-pathway: L-leucine from 3-methyl-2-oxobutanoate
Step 2 of 4: 3-isopropylmalate dehydratase large subunit, gene leuC (BMEA_A1961), UniProt C0RFF1, EC 4.2.1.33
  (2R,3S)-3-isopropylmalate = (2S)-2-isopropylmalate [RHEA:32287]
  Cofactors: [4Fe-4S] cluster
  Function: Catalyzes the isomerization between 2-isopropylmalate and 3-isopropylmalate, via the formation of 2-isopropylmaleate.
  Evidence for the pathway: by sequence model
Step 2 of 4: 3-isopropylmalate dehydratase small subunit, gene leuD (BMEA_B0862), UniProt C0RM30, EC 4.2.1.33
  (2R,3S)-3-isopropylmalate = (2S)-2-isopropylmalate [RHEA:32287]
  Function: Catalyzes the isomerization between 2-isopropylmalate and 3-isopropylmalate, via the formation of 2-isopropylmaleate.
  Evidence for the pathway: by sequence model
